EC 2.6.1.33: dTDP-4-amino-4,6-dideoxy-D-glucose transaminase

Reaction catalysed:
- dTDP-4-amino-4,6-dideoxy-D-glucose + 2-oxoglutarate = dTDP-4-dehydro-6-deoxy-alpha-D-glucose + L-glutamate
Other names: dTDP-4-amino-4,6-dideoxy-D-glucose aminotransferase; TDP-4-keto-6-deoxy-D-glucose transaminase; thymidine diphospho-4-keto-6-deoxy-D-glucose-glutamic transaminase; thymidine diphospho-4-keto-6-deoxy-D-glucose transaminase
Class: Transferases (EC 2.-.-.-) > Transferring nitrogenous groups (EC 2.6.-.-) > Transaminases (EC 2.6.1.-)
Rhea reactions: dTDP-4-amino-4,6-dideoxy-D-glucose + 2-oxoglutarate = dTDP-4-dehydro-6-deoxy-alpha-D-glucose + L-glutamate (RHEA:19085)
Cofactors recorded on its proteins: pyridoxal 5'-phosphate (2)
Pathways recorded on its proteins:
- Bacterial outer membrane biogenesis; lipopolysaccharide biosynthesis (2)

Swiss-Prot proteins (2 in 2 organisms):
- Escherichia coli: vioA (Q9XCW4)
- Shigella dysenteriae: vioA (Q6U1I3)
